Guanosine (cpd00311) in ModelSEED biochemistry

formula C10H13N5O5, charge 0, mass 283.0; SMILES Nc1nc2c(ncn2[C@@H]2O[C@H](CO)[C@@H](O)[C@H]2O)c(=O)[nH]1; InChIKey NYHBQMYGNKIUIF-UUOKFMHZSA-N

Synonyms: 2(3H)-imino-9-beta-D-ribofuranosyl-9H-purin-6(1H)-one; 2-amino-1,9-dihydro-9-beta-D-ribofuranosyl-6H-purin-6-one; 2-amino-9-beta-D-ribofuranosyl-1,9-dihydro-6H-purin-6-one; 9-beta-D-ribofuranosyl-guanine; Guanine riboside; Guanine-9-beta-D-ribofuranoside; Guanosin; Guo

KEGG C00387; MetaCyc GUANOSINE; ChEBI 16750; BiGG gsn

Formed in:
- H2O + GMP <=> Phosphate + Guanosine (rxn00913, EC 3.1.3.5)
- H2O + Gp <=> Phosphate + Guanosine (rxn01549, EC 3.1.3.6)
- H+ [outside] + Guanosine [outside] <=> H+ [inside] + Guanosine [inside] (rxn05204)
- Guanosine [inside] <=> Guanosine [outside] (rxn08672)
- H2O + GTP <=> Guanosine + Triphosphate (rxn09016, EC 3.1.5.1)
- H+ [outside] + Guanosine [third compartment] <=> H+ [inside] + Guanosine [inside] (rxn12427)
- 3 H2O + GTP => 3 Phosphate + 2 H+ + Guanosine (rxn13139)
- H+ [outside] + Guanosine [inside] <=> H+ [inside] + Guanosine [outside] (rxn28613)
- H2O + guanosine 2'-monophosphate <=> Phosphate + Guanosine (rxn47754)
- GMP + Inosine <=> IMP + Guanosine (rxn56742)
- Guanosine [outside] + 2 Na+ [outside] <=> Guanosine [inside] + 2 Na+ [inside] (rxn56812)
- Guanosine [outside] + Na+ [outside] <=> Guanosine [inside] + Na+ [inside] (rxn56817)
- Guanine + Inosine <=> HYXN + Guanosine (rxn57065)
- H2O [inside] + ATP [inside] + Guanosine [outside] => ADP [inside] + Phosphate [inside] + H+ [inside] + Guanosine [inside] (rxn59276)
Consumed in:
- ATP + Guanosine <=> ADP + H+ + GMP (rxn00914, EC 2.7.1.73)
- H2O + Guanosine <=> D-Ribose + Guanine (rxn01226, EC 3.2.2.1, 3.2.2.8)
- H2O + H+ + Guanosine => NH3 + Xanthosine (rxn01547, EC 3.5.4.15)
- Phosphate + Guanosine <=> Guanine + Ribose 1-phosphate (rxn01548, EC 2.4.2.1, 2.4.2.15)
- H2O + Guanosine => Guanine + beta-D-Ribofuranose (rxn15229, EC 3.2.2.1)
- H2O + Guanosine => Guanine + RIBOSE (rxn26067, EC 3.2.2.1)
- Guanosine => NH3 + Xanthosine (rxn30693)
- H2O + Guanosine => Guanine + Ribose (rxn30982)